# AKT1-APPL1-HDAC3 complex

Organism: Homo sapiens
Source: CORUM
Cell line: C4-2 cells
Purification: pull down
Reference: PMID 29523594

Subunits (3):
- HDAC3 (histone deacetylase 3): Histone deacetylase 3
- APPL1 (adaptor protein, phosphotyrosine interacting with PH domain and leucine zipper 1): DCC-interacting protein 13-alpha
- AKT1 (AKT serine/threonine kinase 1): RAC-alpha serine/threonine-protein kinase
